# pspF regulon

Organism: Escherichia coli str. K-12 substr. MG1655
Source: Abasy Atlas

Activated targets (7):
- pspH, ncRNA: strong evidence
- pspG (b4050), phage shock protein G: strong evidence
- pspE (b1308), thiosulfate sulfurtransferase: strong evidence
- pspD (b1307), peripheral inner membrane phage-shock protein: strong evidence
- pspC (b1306), PspC transcriptional regulator; toxin of a PspC-PspB toxin-antitoxin pair: strong evidence
- pspB (b1305), stimulates PspC-mediated transcriptional activation of the psp operon; antitoxin of a PspC-PspB toxin-antitoxin pair: strong evidence
- pspA (b1304), regulatory protein for the phage shock protein operon: strong evidence

Repressed targets (1):
- pspF (b1303), PspF transcriptional dual regulator: strong evidence

Regulator gene: b1303, DNA-binding transcriptional dual regulator PspF
